Curated chemical-gene interactions, Comparative Toxicogenomics Database
Organism: Homo sapiens

The compound results in decreased activity of protein:
- ABCB11 (PMID 20829430)
- CYP3A4 (PMID 15523003)

The compound results in increased expression of protein:
- CCL2, CCL3 (PMID 17668557)

The compound binds to protein:
- ABCB1 (PMID 23976943)

Interactions in context:
- ABCB1 protein results in increased transport of the compound (PMID 23976943)
- [Elacridar binds to and results in decreased activity of ABCB1 protein] which results in decreased export of the compound (PMID 23976943)
- NR1I2 gene promotes the reaction [Rifampin results in increased metabolism of the compound] (PMID 18799805)

Effects on cell and tissue processes:
- [Rifampin results in increased xenobiotic metabolic process] which results in increased metabolism of the compound, in Microsomes, Liver (PMID 18799805)

Compound: amprenavir (MeSH C095108)
